A biochemical reaction

Equation:
3alpha,7alpha,12alpha-Trihydroxy-5beta-cholestan-26-al + NAD+ + H2O <=> 3alpha,7alpha,12alpha-Trihydroxy-5beta-cholestanoate + NADH + H+

Compounds:
* H2O (C00001, H2O)
* NAD+ (C00003, C21H28N7O14P2)
* NADH (C00004, C21H29N7O14P2)
* H+ (C00080, H)
* 3alpha,7alpha,12alpha-Trihydroxy-5beta-cholestan-26-al (C01301, C27H46O4)
* 3alpha,7alpha,12alpha-Trihydroxy-5beta-cholestanoate (C04722, C27H46O5)

Substrate-product pairs:
* NAD+ / NADH (RC00001)
* 3alpha,7alpha,12alpha-Trihydroxy-5beta-cholestan-26-al / 3alpha,7alpha,12alpha-Trihydroxy-5beta-cholestanoate (RC00242)

The reaction described above: 3alpha,7alpha,12alpha-trihydroxy-5beta-cholestan-26-al:NAD+ 26-oxidoreductase
KEGG reaction R03506
